syringic acid
Homo sapiens, Comparative Toxicogenomics Database, MeSH C001945

Syringic acid results in decreased expression of mRNA:
- AKT1, BCL2, CCND1, CDK2, CDK4, MAPK14, MAPK8, PIN1, RELA, STAT3 (PMID 33759321)

Syringic acid results in increased expression of mRNA:
- BAX, CASP3, CASP8, CASP9 (PMID 33759321)

Syringic acid analog results in increased secretion of protein:
- CASP3, CASP9, FADD, GAPDH (PMID 34523043)

Syringic acid results in decreased activity of protein:
- CAT, GSR (PMID 33548266)
- DHFR (PMID 25418905)
- MPO (PMID 24060682)

Syringic acid results in decreased secretion of protein:
- IL10, IL2, IL6, TNF (PMID 33759321)

Syringic acid results in decreased expression of protein:
- AKT1, MAPK1, MAPK3 (PMID 33548266)

Syringic acid results in increased expression of protein:
- ATG3, BECN1, TP53 (PMID 33548266)

Syringic acid analog results in increased expression of protein:
- SQSTM1 (PMID 34523043)

Interactions in context:
- HSPA1A protein inhibits the reaction [syringic acid analog results in increased secretion of CASP3 protein] (PMID 34523043)
- aloxistatin inhibits the reaction [syringic acid analog results in increased secretion of CASP9 protein] (PMID 34523043)
- pepstatin inhibits the reaction [syringic acid analog results in increased secretion of CASP9 protein] (PMID 34523043)
- HSPA1A protein inhibits the reaction [syringic acid analog results in increased secretion of FADD protein] (PMID 34523043)
- syringic acid analog results in increased expression of and affects the localization of G3BP1 protein (PMID 34523043)
- aloxistatin inhibits the reaction [syringic acid analog results in increased secretion of GAPDH protein] (PMID 34523043)
- HSPA1A protein inhibits the reaction [syringic acid analog results in increased secretion of GAPDH protein] (PMID 34523043)
- pepstatin inhibits the reaction [syringic acid analog results in increased secretion of GAPDH protein] (PMID 34523043)

Effects on cell and tissue processes:
- syringic acid results in increased apoptotic process, in Colon, Cell Line, Tumor (PMID 33548266)
- syringic acid results in increased apoptotic process, in Ovary, Cell Line, Tumor (PMID 33759321)
- syringic acid analog results in increased ATP metabolic process, in MCF-7 Cells (PMID 34523043)
- syringic acid analog results in increased ATP metabolic process, in HT29 Cells (PMID 34523043)
- [syringic acid analog results in increased ATP metabolic process] which results in decreased abundance of Adenosine Triphosphate, in MCF-7 Cells (PMID 34523043)
- [syringic acid analog results in increased ATP metabolic process] which results in decreased abundance of Adenosine Triphosphate, in HT29 Cells (PMID 34523043)
- syringic acid analog results in decreased autophagosome-lysosome fusion, in MCF-7 Cells (PMID 34523043)
- syringic acid results in decreased cellular metabolic process, in Colon, Cell Line, Tumor (PMID 33548266)
- syringic acid results in decreased cellular metabolic process, in Ovary, Cell Line, Tumor (PMID 33759321)
- syringic acid inhibits the reaction [Snake Venoms results in increased cellular response to DNA damage stimulus], in Blood, Leukocytes (PMID 31714652)
- syringic acid results in increased cellular response to DNA damage stimulus, in Colon, Cell Line, Tumor (PMID 33548266)
- syringic acid results in decreased glutathione peroxidase activity, in Colon, Cell Line, Tumor (PMID 33548266)
- syringic acid results in decreased glutathione transferase activity, in Colon, Cell Line, Tumor (PMID 33548266)
- syringic acid analog results in decreased lysosomal lumen acidification, in MCF-7 Cells (PMID 34523043)
- syringic acid analog results in decreased maintenance of protein localization in organelle, in MCF-7 Cells, Lysosomes (PMID 34523043)
- [syringic acid analog results in decreased maintenance of protein localization in organelle] which affects the localization of CTSB protein, in MCF-7 Cells, Lysosomes (PMID 34523043)
- [syringic acid analog results in decreased maintenance of protein localization in organelle] which affects the localization of CTSC protein, in MCF-7 Cells, Lysosomes (PMID 34523043)
- [syringic acid analog results in decreased maintenance of protein localization in organelle] which affects the localization of CTSD protein, in MCF-7 Cells, Lysosomes (PMID 34523043)
- [syringic acid analog results in decreased maintenance of protein localization in organelle] which affects the localization of CTSL protein, in MCF-7 Cells, Lysosomes (PMID 34523043)
- syringic acid analog results in increased negative regulation of cell population proliferation, in THP-1 Cells (PMID 34523043)
- syringic acid analog results in increased negative regulation of cell population proliferation, in Jurkat Cells (PMID 34523043)
- syringic acid analog results in increased negative regulation of cell population proliferation, in Neuroglia, Cell Line, Tumor (PMID 34523043)
- syringic acid analog results in increased negative regulation of cell population proliferation, in Astrocytes, Cell Line, Tumor (PMID 34523043)
- syringic acid analog results in increased negative regulation of cell population proliferation, in A549 Cells (PMID 34523043)
- syringic acid analog results in increased negative regulation of cell population proliferation, in Lung, Cell Line, Tumor (PMID 34523043)
- syringic acid analog results in increased negative regulation of cell population proliferation, in Hep G2 Cells (PMID 34523043)
- syringic acid analog results in increased negative regulation of cell population proliferation, in Kidney, Cell Line, Tumor (PMID 34523043)
- syringic acid analog results in increased negative regulation of cell population proliferation, in HeLa Cells (PMID 34523043)
- syringic acid analog results in increased negative regulation of cell population proliferation, in HT29 Cells (PMID 34523043)
- syringic acid analog results in increased negative regulation of cell population proliferation, in MCF-7 Cells (PMID 34523043)
- syringic acid analog results in increased negative regulation of cell population proliferation, in Mammary Glands, Human, Cell Line, Tumor (PMID 34523043)
- aloxistatin inhibits the reaction [syringic acid analog results in increased negative regulation of mitotic cell cycle], in MCF-7 Cells (PMID 34523043)
- pepstatin inhibits the reaction [syringic acid analog results in increased negative regulation of mitotic cell cycle], in MCF-7 Cells (PMID 34523043)
- syringic acid analog results in increased negative regulation of mitotic cell cycle, in MCF-7 Cells (PMID 34523043)
- syringic acid affects plasma membrane organization, in Colon, Cell Line, Tumor (PMID 33548266)
- aloxistatin inhibits the reaction [syringic acid analog results in increased positive regulation of cytolysis], in MCF-7 Cells (PMID 34523043)
- pepstatin inhibits the reaction [syringic acid analog results in increased positive regulation of cytolysis], in MCF-7 Cells (PMID 34523043)
- syringic acid analog results in increased positive regulation of cytolysis, in MCF-7 Cells (PMID 34523043)
- syringic acid analog results in increased positive regulation of cytolysis, in HT29 Cells (PMID 34523043)
- syringic acid analog results in increased positive regulation of necrotic cell death, in MCF-7 Cells (PMID 34523043)
- syringic acid analog results in increased positive regulation of protein localization to lysosome, in MCF-7 Cells (PMID 34523043)
- [syringic acid analog results in increased positive regulation of protein localization to lysosome] which affects the localization of G3BP1 protein, in MCF-7 Cells (PMID 34523043)
- syringic acid analog results in increased positive regulation of stress granule assembly, in MCF-7 Cells (PMID 34523043)
- syringic acid analog results in increased protein lipidation involved in autophagosome assembly, in MCF-7 Cells (PMID 34523043)
- syringic acid affects reactive oxygen species metabolic process, in Colon, Cell Line, Tumor (PMID 33548266)
- syringic acid affects reactive oxygen species metabolic process, in Ovary, Cell Line, Tumor, Intracellular Space (PMID 33759321)
- [syringic acid affects reactive oxygen species metabolic process] which results in increased abundance of Reactive Oxygen Species, in Colon, Cell Line, Tumor (PMID 33548266)
- [syringic acid affects reactive oxygen species metabolic process] which results in increased abundance of Reactive Oxygen Species, in Ovary, Cell Line, Tumor, Intracellular Space (PMID 33759321)
- syringic acid results in decreased superoxide dismutase activity, in Colon, Cell Line, Tumor (PMID 33548266)
